Target: ZNF624
Organism: Homo sapiens
Identifier: Q9P2J8
Protein name: Zinc finger protein 624

Regulation collected from pathway and interaction resources:
- ATM (Serine-protein kinase ATM) acts on ZNF624 [SPIKE; PMID 17525332]
- Binding partners, no direction known: MTUS2 [HINT, HuRI, IntAct; PMID 25910212, 32296183]

Intercellular roles and location: intracellular